MRPL49 (SGD:S000003632)
GO-CAM causal activity model. Organism: Saccharomyces cerevisiae S288C.

Annotated activities:
- MRPL49 acts in mitochondrial translation [PMID 9151978]
- MRPL49 has structural constituent of ribosome [PMID 12392552]
Other statements:
- MRPL49 (located in mitochondrion) [PMID 24769239]
- MRPL49 (part of mitochondrial large ribosomal subunit) [PMID 12392552]